molybdate
Homo sapiens, Comparative Toxicogenomics Database, MeSH C044659

Molybdate results in decreased activity of protein:
- CA2, CA4, CA5A, CA9 (PMID 15664814)

Molybdate results in decreased expression of protein:
- IVL (PMID 7848924)

Interactions in context:
- PAPSS1 protein binds to and affects the metabolism of molybdate (PMID 15065880)
- [sodium molybdate(VI) results in increased abundance of molybdate] which results in decreased activity of PTPN1 protein (PMID 34320920)
- [sodium molybdate(VI) results in increased abundance of molybdate] which results in decreased activity of XDH protein (PMID 34320920)

Effects on cell and tissue processes:
- [sodium molybdate(VI) results in increased abundance of molybdate] which results in decreased cellular metabolic process, in Hep G2 Cells (PMID 34320920)
- [sodium molybdate(VI) results in increased abundance of molybdate] which results in decreased cellular metabolic process, in HEK293 Cells (PMID 34320920)
- [sodium molybdate(VI) results in increased abundance of molybdate] which results in decreased phosphatase activity, in Hep G2 Cells (PMID 34320920)
- [sodium molybdate(VI) results in increased abundance of molybdate] which results in decreased phosphatase activity, in HEK293 Cells (PMID 34320920)
- [sodium molybdate(VI) results in increased abundance of molybdate] which affects reactive oxygen species metabolic process, in Hep G2 Cells (PMID 34320920)
- [sodium molybdate(VI) results in increased abundance of molybdate] which affects reactive oxygen species metabolic process, in HEK293 Cells (PMID 34320920)
- [[sodium molybdate(VI) results in increased abundance of molybdate] which affects reactive oxygen species metabolic process] which results in increased abundance of Reactive Oxygen Species, in Hep G2 Cells (PMID 34320920)
- [[sodium molybdate(VI) results in increased abundance of molybdate] which affects reactive oxygen species metabolic process] which results in increased abundance of Reactive Oxygen Species, in HEK293 Cells (PMID 34320920)
